Regulon: Lp_2742 regulon
Organism: Lactobacillus sakei subsp. sakei 23K
Source: RegPrecise 3
Regulator type: Transcription factor
Size: 3 genes in 1 operons
Method: comparative genomics reconstruction; positions are relative to the first gene's start codon
Biological process: Multidrug efflux; Multidrug resistance
Regulator family: GntR/Others
Regulator locus tag: LSA0929
Regulog: Lp_2742 - Lactobacillaceae

Regulated operons:
Operon lp_2742-lp_2743-lp_2744
  Site: TTAACTACATAAGTAACTAA at -262 (score 6.5)
  lp_2742 (LSA0929): Transcriptional regulator, GntR family
  lp_2743 (LSA0930): ABC-type multidrug transport system, ATPase component
  lp_2744 (LSA0931): ABC-type multidrug transport system, permease component
